Adamts20: innate immunity interactions
Curated in InnateDB. Organism: Mus musculus.

- Tal1 interacts with Adamts20 (physical association; Adamts20 dna). chromatin immunoprecipitation assay, hematopoietic progenitor cell, hematopoietic cell line, PMID 19346495